Reaction catalysed:
- 3,5-dioxohexanoate + acetyl-CoA = acetoacetyl-CoA + acetoacetate
Rhea reactions: 3,5-dioxohexanoate + acetyl-CoA = acetoacetyl-CoA + acetoacetate (RHEA:79655)
Cofactors recorded on its proteins: Zn(2+) (1)

Swiss-Prot proteins (1 in 1 organisms):
- Paraburkholderia graminis (strain ATCC 700544 / DSM 17151 / LMG 18924 / NCIMB 13744 / C4D1M): kce_3 (B1G5Y9)

This is EC 2.3.1.319, 3,5-dioxohexanoate:acetyl-CoA acetone transferase.
Other names: 3,5-dioxohexanoate cleavage enzyme
Class: Transferases (EC 2.-.-.-) > Acyltransferases (EC 2.3.-.-) > Transferring groups other than amino-acyl groups (EC 2.3.1.-)
Comments:
- The enzyme, characterized from fungus Blumeria graminis, belongs to a class of enzymes known as beta-keto acid cleavage enzymes (BKACE).
- cf. EC 2.3.1.247, EC 2.3.1.317, and EC 2.3.1.318.
